Organism: Homo sapiens
Source: UniProt family, family

Members (3):
- ATP6V1G1, ATP6V1G2, ATP6V1G3

Category: V-ATPase G subunit